Protein complexes predicted from mass spectrometry experiments, hu.MAP 3.0, confidence level 1 of 6 (1 is the highest)
Organism: Homo sapiens

Complex 00960.1: SNRNP200, PRPF6, EFTUD2, PRPF8, SNRNP40, DDX23, ZNHIT2, PAXBP1
Complex 00961.1: MATN2, APOC3, ITIH1, THBS4
Complex 00962.1: MPC2, LIG1, ADSL, NSDHL, SYT6, SYT10, MADD, SYT3
Complex 00963.1: IQCC, CCHCR1
Complex 00964.1: CPXCR1, FNIP1, VTA1, FNIP2, ZNF215
Complex 00965.1: MEIS1, MEIS2, MAB21L1, FAM222A, MEIS3
Complex 00966.1: NUDT21, CPSF6
Complex 00967.1: RBM42, SLC35B3
Complex 00968.1: PI15, SEMA3G
Complex 00969.1: FAM86B1, Q9NVL1
Complex 00970.1: WTIP, EFL1
Complex 00971.1: TRAF3IP2, DNAJB3P
Complex 00972.1: EIF4G1, PDE12, PNPLA8
Complex 00973.1: SUOX, SCRN1, COX10, COA8
Complex 00974.1: PEX14, EYA1, PAPOLG, DNAI2
Complex 00975.1: EIF4A1, EIF4G1, EIF4A2
Complex 00976.1: KPNA3, KPNA2, KPNB1
Complex 00977.1: PRELP, CKAP4
Complex 00978.1: CTSC, WFDC9
Complex 00979.1: MRPL43, MRPL1
Complex 00980.1: DMKN, ZDHHC19, PITHD1, KLK14
Complex 00981.1: NCR1, TRMT13, OSER1
Complex 00982.1: UBE2T, CDV3
Complex 00983.1: NDUFAB1, MRPL33, OXA1L, MRPL23, MRPL51, MRPL2, MRPL54, MRPL14, MRPL55, MRPL52, GADD45GIP1, MRPL30, MRPL53, MRPL4, MRPL37, MRPL46, MRPL40, MRPL22, MRPL16, MRPL35, SLC25A10, MRPL42
Complex 00984.1: RHOG, PPRC1, PREX2
Complex 00985.1: LYPD3, TMC4, DNAJC22, ULBP2
Complex 00986.1: SGCE, MMP16, IL13RA1, FAM171B, NRSN1
Complex 00987.1: MYL2, MYL5
Complex 00988.1: GMFG, GMFB, VAT1
Complex 00989.1: TSN, TSNAX, NEUROD4
Complex 00990.1: FEN1, ETF1
Complex 00991.1: FNTA, PTP4A1
Complex 00992.1: SCO2, NUBP2
Complex 00993.1: EFCAB7, NRGN
Complex 00994.1: C15orf61, TMEM258, PCDHAC2
Complex 00995.1: OBP2B, OBP2A
Complex 00996.1: GADL1, OR10A4
Complex 00997.1: LPL, EEF2KMT
Complex 00998.1: BRINP1, BMP8A
Complex 00999.1: ATF4, TBC1D25
